Haut1974_Pentose_Cycle_Rat (BioModels MODEL1004070000)

Organism: Rattus
Publication: PMID 4154746

This is the Unlabelled model as described in:
Simulation of the Pentose Cycle in Lactating Rat Mammary Gland
Haut MJ , London JW , Garfinkel D Biochem J. 1974,138(3), 511-524. PMID: 4154746 ;PMCID: PMC1166237
Abstract:
A computer model representing the pentose cycle, the tricarboxylic acid cycle and glycolysis in slices of lactating rat mammary glands has been constructed. This model is based primarily on the studies, with radioactive chemicals, of Abraham and Chaikoff (1959) [although some of the discrepant data of Katz and Wals (1972) could be accommodated by changing one enzyme activity]. Data obtained by using [1-(14)C]-, [6-(14)C]- and [3,4-(14)C]-glucose were simulated, as well as data obtained by using unlabelled glucose (for which some new experimental data are presented). Much past work on the pentose cycle has been mainly concerned with the division of glucose flow between the pentose cycle and glycolysis, and has relied on the assumption that the system is in steady state (both labelled and unlabelled). This assumption may not apply to lactating rat mammary glands, since the model shows that the percentage flow through the shunt progressively decreased for the first 2h of a 3h experiment, and we were unable to construct a completely steady-state model. The model allows examination of many quantitative features of the system, especially the amount of material passing through key enzymes, some of which appear to be regulated by NADP(+) concentrations as proposed by McLean (1960). Supplementary information for this paper has been deposited as Supplementary Publication SUP 50023 at the British Museum (Lending Division) (formerly the National Lending Library for Science and Technology), Boston Spa, Yorks. LS23 7BQ, U.K., from whom copies can be obtained on the terms indicated in Biochem. J. (1973) 131, 5.
All reactions are modelled as mass action, reactions labelled 1-30 in the order they appear in Scheme 1. Note that the unit of substance is micromole per 0.5g wet weight of tissue. Simulation reproduces results in tables 5 and 6.

Compartments: intracellular (size 1) GO:0005622; extracellular (size 1) GO:0005576

Species
- glucose (inside cell): symbol glucose_inside_cell; in intracellular; initial 1e-09; CHEBI:17234
- glucose (outside cell): symbol glucose_outside_cell; in extracellular; initial 50; fixed; CHEBI:17234
- lactose: in intracellular; initial 1e-09; CHEBI:17716
- glucose-hexokinase: symbol glucose_hexokinase; in intracellular; initial 1e-09; CHEBI:15721; EC 2.7.1.1
- hexokinase: in intracellular; initial 0.001; EC 2.7.1.1
- glucose 6-phosphate: symbol glucose_6_phosphate; in intracellular; initial 0.058; CHEBI:14314
- hexokinase (inhibited): symbol hexokinase_inhibited; in intracellular; initial 1e-09; CHEBI:14314; EC 2.7.1.1
- fructose 6-phosphate: symbol fructose_6_phosphate; in intracellular; initial 0.0312; CHEBI:15946
- fructose 1,6 diphosphate: symbol fructose_16_diphosphate; in intracellular; initial 0.0125; CHEBI:16905
- dihydroxyacetone 3-phosphate: symbol dihydroxyacetone_3_phosphate; in intracellular; initial 0.0352; CHEBI:16108
- glyceraldehyde 3-phosphate: symbol glyceraldehyde_3_phosphate; in intracellular; initial 0.01; CHEBI:17138
- glycerol: in intracellular; initial 0.437; CHEBI:17754
- pyruvate: in intracellular; initial 0.059; CHEBI:15361
- 6-phosphogluconolactone: symbol _6_phosphogluconolactone; in intracellular; initial 0.094; CHEBI:16938
- NADP+: symbol NADP; in intracellular; initial 0.019; CHEBI:18009
- NADPH: in intracellular; initial 3.8; CHEBI:16474
- 6-phosphogluconate: symbol _6_phosphogluconate; in intracellular; initial 0.094; CHEBI:16863
- CO2A: in intracellular; initial 1e-09; CHEBI:16526
- ribulose 5-phosphate: symbol ribulose_5_phosphate; in intracellular; initial 0.5; CHEBI:17363
- ribose 5-phosphate: symbol ribose_5_phosphate; in intracellular; initial 0.5; CHEBI:17797
- xylulose 5-phosphate: symbol xylulose_5_phosphate; in intracellular; initial 0.5; CHEBI:16332
- sedoheptulose 7-phosphate: symbol sedoheptulose_7_phosphate; in intracellular; initial 0.06; CHEBI:15721
- erythrose 4-phosphate: symbol erythrose_4_phosphate; in intracellular; initial 0.004; CHEBI:48153
- lactate: in intracellular; initial 6.4; CHEBI:24996
- acetyl-CoA: symbol acetyl_CoA; in intracellular; initial 0.1; CHEBI:15351
- CO2B: in intracellular; initial 1e-09; CHEBI:16526
- CIT0C: all C4 compounds in the tricarboxylic acid cycle: symbol CIT0C; in intracellular; initial 0.307
- CO2C: in intracellular; initial 1e-09; CHEBI:16526
- CO2D: in intracellular; initial 1e-09; CHEBI:16526
- fatty acids: symbol fatty_acids; in intracellular; initial 6.67; CHEBI:35366
- CIT2C: all C6 compounds in the tricarboxylic acid cycle: symbol CIT2C; in intracellular; initial 0.09
- CIT1C: alpha-oxoglutarate: symbol CIT1C; in intracellular; initial 0.017; CHEBI:16810

Reactions
1. reaction 1: glucose (outside cell) <=> glucose (inside cell)
   rate = intracellular * (k1 * glucose_outside_cell - k2 * glucose_inside_cell)
   with k1 = 0.05, k2 = 0.886
2. reaction 2: glucose (inside cell) => lactose
   rate = intracellular * k1 * glucose_inside_cell
   with k1 = 0.009
3. reaction 3: glucose (inside cell) + hexokinase <=> glucose-hexokinase
   rate = intracellular * (k1 * glucose_inside_cell * hexokinase - k2 * glucose_hexokinase)
   with k1 = 378, k2 = 37.8
4. reaction 4: glucose-hexokinase => glucose 6-phosphate + hexokinase
   rate = intracellular * k1 * glucose_hexokinase
   with k1 = 1000
5. reaction 5: glucose 6-phosphate + hexokinase <=> hexokinase (inhibited)
   rate = intracellular * (k1 * glucose_6_phosphate * hexokinase - k2 * hexokinase_inhibited)
   with k1 = 1.667, k2 = 0.1
6. Phosphoglucose Isomerase: glucose 6-phosphate <=> fructose 6-phosphate
   rate = intracellular * (k1 * glucose_6_phosphate - k2 * fructose_6_phosphate)
   with k1 = 0.36, k2 = 0.01
7. Phosphofructosekinase: fructose 6-phosphate <=> fructose 1,6 diphosphate
   rate = intracellular * (k1 * fructose_6_phosphate - k2 * fructose_16_diphosphate)
   with k1 = 2.5, k2 = 0.3
8. Aldolase: fructose 1,6 diphosphate <=> glyceraldehyde 3-phosphate + dihydroxyacetone 3-phosphate
   rate = intracellular * (k1 * fructose_16_diphosphate - k2 * glyceraldehyde_3_phosphate * dihydroxyacetone_3_phosphate)
   with k1 = 10, k2 = 0.442
9. Triose phosphate isomerase: dihydroxyacetone 3-phosphate <=> glyceraldehyde 3-phosphate
   rate = intracellular * (k1 * dihydroxyacetone_3_phosphate - k2 * glyceraldehyde_3_phosphate)
   with k1 = 30, k2 = 75.6
10. reaction 10: dihydroxyacetone 3-phosphate <=> glycerol
   rate = intracellular * (k1 * dihydroxyacetone_3_phosphate - k2 * glycerol)
   with k1 = 225, k2 = 50
11. reaction 11: glyceraldehyde 3-phosphate => pyruvate
   rate = intracellular * k1 * glyceraldehyde_3_phosphate
   with k1 = 7.5
12. Glucose 6 Phosphate dehydrogenase: glucose 6-phosphate + NADP+ <=> 6-phosphogluconolactone + NADPH
   rate = intracellular * (k1 * glucose_6_phosphate * NADP - k2 * _6_phosphogluconolactone * NADPH)
   with k1 = 35, k2 = 2.07
13. 6-Phosphogluconolactonase: 6-phosphogluconolactone <=> 6-phosphogluconate
   rate = intracellular * (k1 * _6_phosphogluconolactone - k2 * _6_phosphogluconate)
   with k1 = 0.191, k2 = 0.0191
14. 6-Phosphogluconate dehydrogenase: 6-phosphogluconate + NADP+ <=> ribulose 5-phosphate + CO2A + NADPH
   rate = intracellular * (k1 * _6_phosphogluconate * NADP - k2 * ribulose_5_phosphate * CO2A * NADPH)
   with k1 = 17.2, k2 = 1
15. Phosphoribose isomerase: ribulose 5-phosphate <=> ribose 5-phosphate
   rate = intracellular * (k1 * ribulose_5_phosphate - k2 * ribose_5_phosphate)
   with k1 = 0.05, k2 = 0.0162
16. D-Ribose 5-phosphate 3-epimerase: ribulose 5-phosphate <=> xylulose 5-phosphate
   rate = intracellular * (k1 * ribulose_5_phosphate - k2 * xylulose_5_phosphate)
   with k1 = 0.102, k2 = 0.069
17. Transketolase: ribose 5-phosphate + xylulose 5-phosphate <=> sedoheptulose 7-phosphate + glyceraldehyde 3-phosphate
   rate = intracellular * (k1 * ribose_5_phosphate * xylulose_5_phosphate - k2 * sedoheptulose_7_phosphate * glyceraldehyde_3_phosphate)
   with k1 = 0.72, k2 = 0.6
18. reaction 18: erythrose 4-phosphate + xylulose 5-phosphate <=> fructose 6-phosphate + glyceraldehyde 3-phosphate
   rate = intracellular * (k1 * erythrose_4_phosphate * xylulose_5_phosphate - k2 * fructose_6_phosphate * glyceraldehyde_3_phosphate)
   with k1 = 28.5, k2 = 2.75
19. Transaldolase: sedoheptulose 7-phosphate + glyceraldehyde 3-phosphate <=> fructose 6-phosphate + erythrose 4-phosphate
   rate = intracellular * (k1 * sedoheptulose_7_phosphate * glyceraldehyde_3_phosphate - k2 * fructose_6_phosphate * erythrose_4_phosphate)
   with k1 = 20.5, k2 = 19.5
20. Lactate dehydrogenase: pyruvate <=> lactate
   rate = intracellular * (k1 * pyruvate - k2 * lactate)
   with k1 = 0.03, k2 = 0.0005
21. Pyruvate dehydrogenase: pyruvate => acetyl-CoA + CO2B
   rate = intracellular * k1 * pyruvate
   with k1 = 1
22. CO2 fixation A: pyruvate + CO2A => CIT0C: all C4 compounds in the tricarboxylic acid cycle
   rate = intracellular * k1 * pyruvate * CO2A
   with k1 = 0.05
23. CO2 fixation B: pyruvate + CO2B => CIT0C: all C4 compounds in the tricarboxylic acid cycle
   rate = intracellular * k1 * pyruvate * CO2B
   with k1 = 0.05
24. CO2 fixation C: pyruvate + CO2C => CIT0C: all C4 compounds in the tricarboxylic acid cycle
   rate = intracellular * k1 * pyruvate * CO2C
   with k1 = 0.05
25. CO2 fixation D: pyruvate + CO2D => CIT0C: all C4 compounds in the tricarboxylic acid cycle
   rate = intracellular * k1 * pyruvate * CO2D
   with k1 = 0.05
26. reaction 26: NADPH => NADP+
   rate = intracellular * k1 * NADPH
   with k1 = 0.015
27. reaction 27: acetyl-CoA + NADPH <=> fatty acids + NADP+
   rate = intracellular * (k1 * acetyl_CoA * NADPH - k2 * fatty_acids * NADP)
   with k1 = 0.78, k2 = 0.000112
28. TCA1: acetyl-CoA + CIT0C: all C4 compounds in the tricarboxylic acid cycle <=> CIT2C: all C6 compounds in the tricarboxylic acid cycle
   rate = intracellular * (k1 * acetyl_CoA * CIT0C - k2 * CIT2C)
   with k1 = 1.7, k2 = 0.5
29. TCA2: CIT2C: all C6 compounds in the tricarboxylic acid cycle => CIT1C: alpha-oxoglutarate + CO2C
   rate = intracellular * k1 * CIT2C
   with k1 = 0.375
30. TCA3: CIT1C: alpha-oxoglutarate => CIT0C: all C4 compounds in the tricarboxylic acid cycle + CO2D
   rate = intracellular * k1 * CIT1C
   with k1 = 0.375